A logical model

- p90rskerk12d: symbol S_12; in cytosol; initial 0; levels 0-1. Combined dummy species for p90Rsk and Erk1/2 [1]. Ribosomal protein S6 kinase, 90kDa polypeptide 1 Uniprot ID: Q9UK32 Gene
- stat3: symbol S_15; in cytosol; initial 0; levels 0-1. signal transducer and activator of transcription 3 (acute-phase response factor) (STAT3) UniProt Accession ID: P40763 Gene Name: STAT3 Gene ID: 6774 signal tra
- rab5a: symbol S_16; in cytosol; initial 0; levels 0-1. Ras-related protein Rab-5A UniProt ID: P20339 Gene Name: RAB5A NCBI Gene ID: 5868
- endocyt_degrad: symbol S_19; in cytosol; initial 0; levels 0-1. Symbolizes endocytosis/degradation of the receptors [1].
- ccbl: symbol S_20; in cytosol; initial 0; levels 0-1. Cas-Br-M (murine) ecotropic retroviral transforming sequence Protein Product Name: Kynurenine--oxoglutarate transaminase 1 UniProt ID: Q16773 Gene Name: CBL
- pak1: symbol S_23; in cytosol; initial 0; levels 0-1. P21/cdc42/Rac-1 activated kinase UniProt ID: Q13153 Gene Name: PAK1 Gene ID: 5058
- dag: symbol S_24; in cytosol; initial 0; levels 0-1. Diacylglycerol PubChem ID: 6026790
- erbb44: symbol S_25; in cytosol; initial 0; levels 0-1. Homodimer composed of two ErbB4-receptors [1]: Receptor tyrosine-protein kinase erbB-4
- actinreorg: symbol S_26; in cytosol; initial 0; levels 0-1. Full Name: actin reorganization Symbolizes actin reorganizing effects initiated by LIMK1 [1].
- erbb34: symbol S_27; in cytosol; initial 0; levels 0-1. Heterodimer composed of ErbB3-and ErbB4-receptor [1]: Receptor tyrosine-protein kinase erbB-3
- p70s6_2: symbol S_28; in cytosol; initial 0; levels 0-1. Phosphorylated at the catalytic T389 and S229 [1]. Ribosomal protein S6 kinase, 70kDa polypeptide 1
- raf1: symbol S_29; in cytosol; initial 0; levels 0-1. v-Raf-1 murine leukemia viral oncogene homolog 1 UniProt ID: P04049 Gene Name: RAF1 Gene ID: 5894
- ship2d: symbol S_30; in cytosol; initial 0; levels 0-1. Dummy species for ship2 [1]: Inositol polyphosphate phosphatase-like 1 UniProt ID: O15357 Gene Name: INPPL1 Gene ID: 36
- ras: symbol S_31; in cytosol; initial 0; levels 0-1. Ras-like Protein UniProt Accession ID: P0CQ42
- mlk3: symbol S_32; in cytosol; initial 0; levels 0-1. Mitogen-activated protein kinase kinase kinase 11 UniProt ID: Q16584
- p90rsk: symbol S_33; in cytosol; initial 0; levels 0-1. Ribosomal protein S6 kinase, 90kDa polypeptide 1 Uniprot ID: Q9UK32
- mekk1: symbol S_35; in cytosol; initial 0; levels 0-1. Mitogen-activated protein kinase kinase kinase 1, E3 ubiquitin protein ligase UniProt ID: Q13233
- limk1: symbol S_37; in cytosol; initial 0; levels 0-1. LIM Domain Kinase 1 Uniprot ID: P53667
- gab1: symbol S_38; in cytosol; initial 0; levels 0-1. GRB2-associated binding protein 1 UniProt ID: Q13480
- ca: symbol S_39; in cytosol; initial 0; levels 0-1. Calcium Ion PubChem ID:
- vav2: symbol S_40; in cytosol; initial 0; levels 0-1. Guanine nucleotide exchange factor VAV2 Uniprot ID: P52735 Gene Name: VAV2 Gene ID: 7410
- hsp27: symbol S_41; in cytosol; initial 0; levels 0-1. Heat Shock Protein 27 Uniprot ID: P04792
- p70s6_1: symbol S_42; in cytosol; initial 0; levels 0-1. Phosphorylation of several S/T residues (S404, S411, S418, S424, T421) in the C-terminal autoinhibitory domain of p70s6 leads to a conformational change that enables the phosphorylation of the catalytic sites T389 and S229 [3]. Both JNK and ERK1/2 are able to phosphorylate the autoinhibitor
- pro_apoptotic: symbol S_44; in cytosol; initial 0; levels 0-1. Symbolizes the pro-apoptotic effect of BAD [1].
- nucerk12: symbol S_45; in cytosol; initial 0; levels 0-1. A phosphorylated dimer of ERK1/2, located in the nucleus [1]. Mitogen-activated protein kinase 3 (Erk1) UniProt ID: P27361
- ptend: symbol S_46; in cytosol; initial 0; levels 0-1. Dummy species for Phosphatase and tensin homolog [1]: Also known as: Phosphatidylinositol 3,4,5-trisphosphate 3-phosphatase and dual-specificity protein phosphatase PTEN UniProt ID: P60484
- rntre: symbol S_47; in cytosol; initial 0; levels 0-1. Related to the N terminus of tre UniProt ID: Q92738 Gene Name: USP6NL Gene ID: 9712
- pi34p2: symbol S_49; in cytosol; initial 0; levels 0-1. Phosphoinositide-3,4-bisphosphate PubChem ID:
- p38: symbol S_51; in cytosol; initial 0; levels 0-1. Mitogen-activated protein kinase 14 UniProt ID: Q16539
- erbb11: symbol S_53; in cytosol; initial 0; levels 0-1. Homodimer composed of two ErbB1- receptors [1]: EGFR epidermal growth factor receptor
- cjun: symbol S_54; in cytosol; initial 0; levels 0-1. Sub unit of homo- or heterodimer protein: Ap1 UniProt ID: P05412 Recommended name: Transcription factor AP-1
- jnk: symbol S_55; in cytosol; initial 0; levels 0-1. Mitogen-activated protein kinase 8 [Homo sapiens (human)]
- gsk3: symbol S_56; in cytosol; initial 0; levels 0-1. Glycogen synthase kinase 3 [Homo sapiens(human)] ?/? (species refers to both currently known isoforms)
- mk2: symbol S_57; in cytosol; initial 0; levels 0-1. Mitogen-activated protein kinase-activated protein kinase 2 [Homo sapiens (human)]
- creb: symbol S_58; in cytosol; initial 0; levels 0-1. cAMP responsive element binding protein 1 Cyclic AMP-responsive element-binding protein 1 UniProt ID: P16220 Gene Name: CREB1
- shp1d: symbol S_60; in cytosol; initial 0; levels 0-1. Dummy species of shp1 [1].
- ap1: symbol S_63; in cytosol; initial 0; levels 0-1. UniProt ID: P05412

This is EGFR & ErbB Signaling (SBML model, repository sybila/biodivine-boolean-models).

Publication: PMID 19662154

The epidermal growth factor receptor (EGFR) signaling pathway is probably the best-studied receptor system in mammalian cells, and it also has become a popular example for employing mathematical modeling to cellular signaling networks. Dynamic models have the highest explanatory and predictive potential; however, the lack of kinetic information restricts current models of EGFR signaling to smaller sub-networks. This work aims to provide a large-scale qualitative model that comprises the main and also the side routes of EGFR/ErbB signaling and that still enables one to derive important functional properties and predictions. Using a recently introduced logical modeling framework, we first examined general topological properties and the qualitative stimulus-response behavior of the network. With species equivalence classes, we introduce a new technique for logical networks that reveals sets of nodes strongly coupled in their behavior. We also analyzed a model variant which explicitly accounts for uncertainties regarding the logical combination of signals in the model. The predictive power of this model is still high, indicating highly redundant sub-structures in the network. Finally, one key advance of this work is the introduction of new techniques for assessing high-throughput data with logical models (and their underlying interaction graph). By employing these techniques for phospho-proteomic data from primary hepatocytes and the HepG2 cell line, we demonstrate that our approach enables one to uncover inconsistencies between experimental results and our current qualitative knowledge and to generate new hypotheses and conclusions. Our results strongly suggest that the Rac/Cdc42 induced p38 and JNK cascades are independent of PI3K in both primary hepatocytes and HepG2. Furthermore, we detected that the activation of JNK in response to neuregulin follows a PI3K-dependent signaling pathway. (part 2 of 4)